TOD6 (SGD:S000000150)
Organism: Saccharomyces cerevisiae S288C
Type: Gene Ontology causal activity model

Annotated activities:
- TOD6 acts in regulation of transcription by RNA polymerase II [PMID 19158363]
- TOD6 has sequence-specific DNA binding [PMID 19158363]
Other statements:
- TOD6 (located in cytoplasm) [PMID 14562095]
- TOD6 (located in nucleus) [PMID 14562095]
- TOD6 (part of Rpd3L-Expanded complex) [PMID 19040720]